Pathway figure: TLR3/TLR4-mediated signaling pathways
Paper: Toll-like receptors activate programmed necrosis in macrophages through a receptor-interacting kinase-3–mediated pathway. Sudan He, et al. Proc Natl Acad Sci U S A. 2011 Dec 13;108(50):20054-20059. PMC3250173, F7
Automatic matches of the figure's words to Homo sapiens gene names (unchecked): TLR4, TIRAP, MAL, TLR3, MYD88, IRF3
Automatic matches of the figure's words to Mus musculus gene names (unchecked): Tlr4, Tirap, Mal, Tlr3, Myd88, Irf3

Caption: TLR3/TLR4-mediated signaling pathways. Engagement of TLR3 or TLR4 with poly(I:C) or LPS induces the interaction between TRIF and RIP3 through their RHIM domains. In the presence of caspase inhibitor, z-VAD, TRIF/RIP3 elicits downstream ROS accumulation and subsequently executes necrotic death independent of NF-κB activation and IRF3-dependent type I IFNs. TLR3/TLR4-mediated necrosis further triggers the induction of inflammatory cytokines.
